MNXR148266: flavonoid 3'-monooxygenase

Reaction: flavonoid (MNXM11588) + a reduced flavin (MNXM728238) + O2 (MNXM735438) = a 3'-hydroxy-flavonoid (MNXM728443) + an oxidized flavin (MNXM729100) + H2O (WATER)
Not balanced or not checked.
EC numbers: 1.14.14.82 (flavonoid 3'-monooxygenase)

The same reaction in each source database:
- MetaCyc FLAVONOID-3-MONOOXYGENASE-RXN: a flavonoid + dioxygen + a reduced [NADPH-hemoprotein reductase] => a 3'-hydroxy-flavonoid + H2O + an oxidized [NADPH-hemoprotein reductase]
